A biochemical reaction

## Equation
ATP + beta-Adrenergic receptor <=> ADP + Phospho-beta-adrenergic receptor

## Compounds
ATP (C00002, C10H16N5O13P3)
ADP (C00008, C10H15N5O10P2)
beta-Adrenergic receptor (C01141, C4H6N2O3R2)
Phospho-beta-adrenergic receptor (C04141, C4H7N2O6PR2)

## Substrate-product pairs
ATP / ADP (RC00002)
beta-Adrenergic receptor / Phospho-beta-adrenergic receptor (RC00017)

This reaction is ATP:beta-adrenergic-receptor phosphotransferase.
KEGG reaction R03274

## Enzymes
beta-adrenergic-receptor kinase (EC 2.7.11.15)

## Cross-references
RHEA: 19432
